Trpm7 (transient receptor potential cation channel, subfamily M, member 7)
Mus musculus, PhosphoSitePlus kinase-substrate dataset

Notation: residue and position, then seven residues on each side, with modifiable residues in lower case

Substrates (3):
- Rhoa (ras homolog family member A): S188 ARRGKKKsGCLIL__ (in vivo and in vitro, human kinase)
- Trpm7 (transient receptor potential cation channel, subfamily M, member 7): S1567 NLMRLsQsIPFVPVP (in vivo and in vitro); S1511 EDsPEVdsKAALLPD (in vivo and in vitro); S1567 NLMRLsQsIPFVPVP (in vivo, human kinase); S1511 EDsPEVdsKAALLPD (in vivo, human kinase); S1360 ALFPSAVsPPELRQR (in vivo, human kinase); S1403 PPtKFsVstPsQPSC (in vivo, human kinase)
- Myh9 (myosin, heavy polypeptide 9, non-muscle): S1799 AkLQEMEsAVksKyK in Myosin_tail_1 (in vitro, human kinase); T1931 GDLPFVVtRRIVRKG (in vitro, human kinase); S1803 EMEsAVksKyKASIA in Myosin_tail_1 (in vitro, human kinase)
